RHEA:85831: 3-oxo-(17Z)-hexacosenoyl-CoA + NADPH + H(+) = (3R)-hydroxy-(17Z)-hexacosenoyl-CoA + NADP(+)

Left side:
- 3-oxo-(17Z)-hexacosenoyl-CoA [3-oxo-(17Z)-hexacosenoyl-CoA(4−)]: CHEBI:232759; formula C47H78N7O18P3S, charge -4; SMILES CCCCCCCC/C=C\CCCCCCCCCCCCCC(=O)CC(=O)SCCNC(=O)CCNC(=O)[C@H](O)C(C)(C)COP(=O)([O-])OP(=O)([O-])OC[C@H]1O[C@@H](n2cnc3c(N)ncnc32)[C@H](O)[C@@H]1OP(=O)([O-])[O-]
- NADPH [NADPH(4−)]: CHEBI:57783; formula C21H26N7O17P3, charge -4; SMILES NC(=O)C1=CN([C@@H]2O[C@H](COP(=O)([O-])OP(=O)([O-])OC[C@H]3O[C@@H](n4cnc5c(N)ncnc54)[C@H](OP(=O)([O-])[O-])[C@@H]3O)[C@@H](O)[C@H]2O)C=CC1
- H(+) [hydron]: CHEBI:15378; formula H, charge 1; SMILES [H+]
Right side:
- (3R)-hydroxy-(17Z)-hexacosenoyl-CoA [(R,Z)-3-hydroxyhexacos-17-enoyl-CoA(4−)]: CHEBI:232757; formula C47H80N7O18P3S, charge -4; SMILES CCCCCCCC/C=C\CCCCCCCCCCCCC[C@@H](O)CC(=O)SCCNC(=O)CCNC(=O)[C@H](O)C(C)(C)COP(=O)([O-])OP(=O)([O-])OC[C@H]1O[C@@H](n2cnc3c(N)ncnc32)[C@H](O)[C@@H]1OP(=O)([O-])[O-]
- NADP(+) [NADP(3−)]: CHEBI:58349; formula C21H25N7O17P3, charge -3; SMILES NC(=O)c1ccc[n+]([C@@H]2O[C@H](COP(=O)([O-])OP(=O)([O-])OC[C@H]3O[C@@H](n4cnc5c(N)ncnc54)[C@H](OP(=O)([O-])[O-])[C@@H]3O)[C@@H](O)[C@H]2O)c1
Reaction SMILES (left to right): CCCCCCCC/C=C\CCCCCCCCCCCCCC(=O)CC(=O)SCCNC(=O)CCNC(=O)[C@H](O)C(C)(C)COP(=O)([O-])OP(=O)([O-])OC[C@H]1O[C@@H](N2C=NC3=C2N=CN=C3N)[C@H](O)[C@@H]1OP(=O)([O-])[O-].NC(=O)C1=CN([C@@H]2O[C@H](COP(=O)([O-])OP(=O)([O-])OC[C@H]3O[C@@H](N4C=NC5=C4N=CN=C5N)[C@H](OP(=O)([O-])[O-])[C@@H]3O)[C@@H](O)[C@H]2O)C=CC1.[H+]>>CCCCCCCC/C=C\CCCCCCCCCCCCC[C@@H](O)CC(=O)SCCNC(=O)CCNC(=O)[C@H](O)C(C)(C)COP(=O)([O-])OP(=O)([O-])OC[C@H]1O[C@@H](N2C=NC3=C2N=CN=C3N)[C@H](O)[C@@H]1OP(=O)([O-])[O-].NC(=O)C1=CC=C[N+]([C@@H]2O[C@H](COP(=O)([O-])OP(=O)([O-])OC[C@H]3O[C@@H](N4C=NC5=C4N=CN=C5N)[C@H](OP(=O)([O-])[O-])[C@@H]3O)[C@@H](O)[C@H]2O)=C1
Status: preliminary, chemically balanced.
Gene Ontology function: GO:0141040 very-long-chain 3-oxoacyl-CoA reductase activity
Comment: Inferred from experimental evidence in parent RHEA:48680.
Specific form of: a very-long-chain (3R)-3-hydroxyacyl-CoA + NADP(+) = a very-long-chain 3-oxoacyl-CoA + NADPH + H(+) (RHEA:48680)
